MNXR115644: CphA (ambiguous)

Reaction: cyanophycin (MNXM10502) + L-aspartate (MNXM1364497) + ATP (MNXM3) = ADP (MNXM40333) + [cyanophycin]-L-aspartate (MNXM726765) + phosphate (MNXM9)
Not balanced or not checked.
Compounds:
- cyanophycin (MNXM10502; metacycM:Cyanophycin), C40H68N20O16*2, charge 0, SMILES [*]N[C@@H](CC(=O)N[C@@H](CCCNC(N)=[NH2+])C(=O)[O-])C(=O)N[C@@H](CC(=O)N[C@@H](CCCNC(N)=[NH2+])C(=O)[O-])C(=O)N[C@@H](CC(=O)N[C@@H](CCCNC(N)=[NH2+])C(=O)[O-])C(=O)N[C@@H](CC(=O)N[C@@H](CCCNC(N)=[NH2+])C(=O)[O-])C([*])=O
- L-aspartate (MNXM1364497; chebi:29991), C4H6NO4, charge -1, SMILES [NH3+][C@@H](CC(=O)[O-])C(=O)[O-]
- ATP (MNXM3; chebi:30616), C10H12N5O13P3, charge -4, SMILES NC1=NC=NC2=C1N=CN2[C@@H]1O[C@H](COP(=O)([O-])OP(=O)([O-])OP(=O)([O-])[O-])[C@@H](O)[C@H]1O
- ADP (MNXM40333; chebi:456216), C10H12N5O10P2, charge -3, SMILES NC1=NC=NC2=C1N=CN2[C@@H]1O[C@H](COP(=O)([O-])OP(=O)([O-])[O-])[C@@H](O)[C@H]1O
- [cyanophycin]-L-aspartate (MNXM726765; metacycM:Cyanophycin-aspartate), C44H72N21O20*, charge -2, SMILES [*]N[C@@H](CC(=O)N[C@@H](CCCNC(N)=[NH2+])C(=O)[O-])C(=O)N[C@@H](CC(=O)N[C@@H](CCCNC(N)=[NH2+])C(=O)[O-])C(=O)N[C@@H](CC(=O)N[C@@H](CCCNC(N)=[NH2+])C(=O)[O-])C(=O)N[C@@H](CC(=O)N[C@@H](CCCNC(N)=[NH2+])C(=O)[O-])C(=O)N[C@@H](CC(=O)[O-])C(=O)[O-]
- phosphate (MNXM9; chebi:43474), HO4P, charge -2, SMILES [H]OP(=O)([O-])[O-]
EC numbers: 6.3.2.29 (cyanophycin synthase (L-aspartate-adding))

The same reaction in each source database:
- MetaCyc 6.3.2.29-RXN: cyanophycin + L-aspartate + ATP => [cyanophycin]-L-aspartate + ADP + phosphate
- ModelSEED rxn19006 (CphA (ambiguous); 6.3.2.29-RXN.c; CphA1 (ambiguous); CphA2 (ambiguous); cyanophycin synthase (L-aspartate-adding); cyanophycin synthetase (ambiguous); cyanophycin:L-aspartate ligase (ADP-forming); multi-L-arginyl-poly-L-aspartate synthase (ambiguous)): ATP + L-Aspartate + Cyanophycin = ADP + Phosphate + Cyanophycin-aspartate
